EC 4.6.1.23: ribotoxin (BRENDA) (part 2 of 2)

Protein in Aspergillus restrictus: alpha-sarcin-like ribotoxin restrictocin [Korennykh 2006]; ret (P67876) [Yang 1996]
Substrates and products in Aspergillus restrictus: SRL + H2O -> ? (sarcin/ricin loop in ribosomal RNA) [Korennykh 2006]
Metals and ions in Aspergillus restrictus: KCl (at low salt concentrations less than 5 mM maximum of cleavage rate) [Korennykh 2006]; KCl (at low salt concentrations of less than 5 mM the enzyme has its maximum cleavage rate) [Korennykh 2006]
KM in Aspergillus restrictus: 0.076 mM for SRL (sarcin/ricin loop in ribosomal RNA, 10 mM Tris-HCl, 0-5 mM KCl, pH 7-7.4, 37°C) [Korennykh 2006]
Variants in Aspergillus restrictus: K63D (mutant with decreased activity for sarcin/ricin loop-cleavage of ribosomes) [Korennykh 2006]; R21D/K28D (mutant with decreased activity for sarcin/ricin loop-cleavage of ribosomes) [Korennykh 2006]; R21D/K28D/K63D (mutant with decreased activity for sarcin/ricin loop-cleavage of ribosomes) [Korennykh 2006]
Crystal structure in Aspergillus restrictus: to 2.1 A resolution. The tertiary structure of the substrate RNA is important in protein-RNA recognition, fitting closely into the concavity of the presumed binding site [Yang 1996]
Cloning in Aspergillus restrictus: mutants K63D, R21D/K28D and R21D/K28D/K63D [Korennykh 2006]
Purification in Aspergillus restrictus: C-25 SP ion-exchange column, pH 5.5, 4°C [Korennykh 2006]
Names used in Aspergillus restrictus: alpha-sarcin-like ribotoxin restrictocin [Korennykh 2006]; mitogillin [Yang 1996]; restrictocin [Yang 1996]

Protein in Aspergillus giganteus MDH 18894: MDH 18894 [Gasset 1995, Lacadena 1995, Hao 1998, Lacadena 1998, Lacadena 1999, Olmo 2001, Liu 2002]
Natural substrates and products in Aspergillus giganteus MDH 18894: rRNA + H2O -> ? [Gasset 1995, Lacadena 1995, Hao 1998, Lacadena 1998, Lacadena 1999, Olmo 2001, Liu 2002]
Substrates and products in Aspergillus giganteus MDH 18894: specific ribonuclease activity against ribosomal RNA causes ribosome disruption and subsequent protein biosynthesis inhibition [Gasset 1995]; 28 S rRNA + H2O -> alpha-fragment from the 3' end of 28S rRNA [Lacadena 1995]; alpha-sarcin site nucleotide sequence is identical in the large rRNAs of cytoplasmic ribosomes from a range of evolutionary diverse organisms, evolutionarily conserved in all eukaryotes and prokaryotes so far tested [Lacadena 1995]; 28 S rRNA + H2O -> alpha-fragment from the 3' end of 28S rRNA (rat liver 28S rRNA) [Hao 1998]; mechanism of action is hydrolysis of a phosphodiester bond between G-4325 and A-4326 of rat 28S ribosomal RNA producing an alpha-fragment from the 3' end of 28S rRNA [Hao 1998]; ApA + H2O -> 3'-AMP + adenosine [Lacadena 1998, Lacadena 1999]; GpA + H2O -> 3'-GMP (hydrolysis of the 3'-5' phosphodiester bond of the substrate yields 2',3'-cyclic adenosine mononucleotide, this intermediate is converted into the corresponding 3'-monophosphate derivative as the final product of the reaction) [Lacadena 1998]; acts as a cyclizing ribonuclease [Lacadena 1998, Lacadena 1999]; 28 S rRNA + H2O -> alpha-fragment from the 3' end of 28S rRNA (human rhabdomyosarcoma 28S rRNA) [Olmo 2001]; induction of cell death via apoptosis [Olmo 2001]

Protein in Escherichia coli: 23S rRNA loop region 2638-2682 [Petyuk 2004]; studied in [Jandhyala 2008]
Substrates and products in Escherichia coli: hybridization, pH 7.55, 350 mM of monovalent cations, 10 mM MgCl2, 37°C [Petyuk 2004]; cleaving a specific adenine from the highly conserved alpha-sarcin loop of the host 28S ribosomal RNA [Jandhyala 2008]
Activators (+) in Escherichia coli: Mg2+ (strong decrease of efficiency of oligonucleotide hybridization) [Petyuk 2004]
Variants in Escherichia coli: pentadecanucleotide ONS5 binds to target sequence ECAS171 with high affinity to form heteroduplex to occur via strand displacement pathway [Petyuk 2004]; pentadecanucleotide ONS5 bounds to target sequence ECAS171 with high affinity to form heteroduplex to occur via strand displacement pathway [Petyuk 2004]
Cloning in Escherichia coli: design of RNA fragment ECAS171 [Petyuk 2004]
Purification in Escherichia coli: 23SrRNA isolated from Escherichia coli 50S ribosomal subunits [Petyuk 2004]
Names used in Escherichia coli: alpha-sarcin [Petyuk 2004, Jandhyala 2008]

Protein in Lactococcus lactis: MG1363 [Alvarez-Garcia 2008]
Variants in Lactococcus lactis: H137Q (a variant which is completely devoid of cytotoxicity and ribonucleolytic activity, retains the wildtype native conformation) [Alvarez-Garcia 2008]
pH optimum in Lactococcus lactis: 8 [Alvarez-Garcia 2008]
Names used in Lactococcus lactis: alpha-sarcin [Alvarez-Garcia 2008]

Protein in Aspergillus giganteus MH18894: studied in [Miller 1988]
Substrates and products in Aspergillus giganteus MH18894: Escherichia coli 28S rRNA containing guanosine-adenosine pair + H2O -> an [RNA fragment]-3'-adenosine-3'-phosphate + a 5'-a hydroxy-guanosine-3'-[RNA fragment] [Miller 1988]; the rate of cleavage is comparable both in presence and in absence of ribosomal proteins. More complete cleavage is observed in the absence of ribosomal proteins [Miller 1988]; Saccharomyces cerevisiae 28S rRNA containing guanosine-adenosine pair + H2O -> an [RNA fragment]-3'-adenosine-3'-phosphate + a 5'-a hydroxy-guanosine-3'-[RNA fragment] [Miller 1988]

Protein in Lactococcus lactis MG1363: MG1363 [Alvarez-Garcia 2008]

References:
[Gasset 1995] Gasset, M.; Mancheno, J.M.; Laynez, J.; Lacadena, J.; Fernandez-Ballester, G.; Martinez del Pozo, A.; Onaderra, M.; Gavilanes, J.G. Thermal unfolding of the cytotoxin alpha-sarcin: phospholipid binding induces destabilization of the protein structure (1995), Biochim. Biophys. Acta, 1252, 126-134.
[Lacadena 1995] Lacadena, J.; Mancheno, J.M.; Martinez-Ruiz, A.; Martinez del Pozo, A.; Gasset, M.; Onaderra, M.; Gavilanes, J.G. Substitution of histidine-137 by glutamine abolishes the catalytic activity of the ribosome-inactivating protein alpha-sarcin (1995), Biochem. J., 309, 581-586.
[Hao 1998] Hao, J.J.; Xu, Y-z.; Geng, C.d.; Liu, W.Y.; Wang, E.d; Gong, Z.z.; Ulbrich, N. Purification of alpha-sarcin and an antifungal protein from Aspergillus giganteus by blue sepharose CL-6B affinity chromatography (1998), Protein Expr. Purif., 14, 295-301.
[Lacadena 1998] Lacadena, J.; Martinez del Pozo, A.; Lacadena, V.; Martinez-Ruiz, A.; Mancheno, J.M.; Onaderra, M.; Gavilanes, J.G. The cytotoxin alpha-sarcin behaves as a cyclizing ribonuclease (1998), FEBS Lett., 424, 46-48.
[Lacadena 1999] Lacadena, J.; Martinez del Pozo, A.; Martinez-Ruiz, A.; Perez-Canadillas, J.M.; Bruix, M.; Mancheno, J.M.; Onaderra, M.; Gavilanes, J.G. Role of histidine-50, glutamic acid-96, and histidine-137 in the ribonucleolytic mechanism of the ribotoxin alpha-sarcin (1999), Proteins, 37, 474-484.
[Olmo 2001] Olmo, N.; Turnay, J.; Gonzalez de Buitrago, G.; Lopez de Silanes, I.; Gavilanes, J.G.; Lizarbe, M.A. Cytotoxic mechanism of the ribotoxin alpha-sarcin. Induction of cell death via apoptosis (2001), Eur. J. Biochem., 268, 2113-2123.
[Liu 2002] Liu, R.s.; Huang, H.; Yang, Q.; Liu, W.Y. Purification of alpha-sarcin and an antifungal protein from mold (Aspergillus giganteus) by chitin affinity chromatography (2002), Protein Expr. Purif., 25, 50-58.
[Korennykh 2006] Korennykh, A.V.; Piccirilli, J.A.; Correll, C.C. The electrostatic character of the ribosomal surface enables extraordinarily rapid target location by ribotoxins (2006), Nat. Struct. Mol. Biol., 13, 436-443.
[Petyuk 2004] Petyuk, V.A.; Serikov, R.N.; Vlassov, V.V.; Zenkova, M.A. Hybridization of antisense oligonucleotides with alpha-sarcin loop region of Escherichia coli 23S rRNA (2004), Nucleosides Nucleotides Nucleic Acids, 23, 895-906.
[Jandhyala 2008] Jandhyala, D.M.; Ahluwalia, A.; Obrig, T.; Thorpe, C.M. ZAK: a MAP3Kinase that transduces Shiga toxin and ricin induced proinflammatory cytokine expression (2008), Cell. Microbiol., 10, 1468-1477.
[Alvarez-Garcia 2008] Alvarez-Garcia, E.; Alegre-Cebollada, J.; Batanero, E.; Monedero, V.; Perez-Martinez, G.; Garcia-Fernandez, R.; Gavilanes, J.G.; Martinez Del Pozo, A. Lactococcus lactis as a vehicle for the heterologous expression of fungal ribotoxin variants with reduced IgE-binding affinity (2008), J. Biotechnol., 134, 1-8.
[Miller 1988] Miller, S.P.; Bodley, J.W. Alpha-sarcin cleaves ribosomal RNA at the alpha-sarcin site in the absence of ribosomal proteins (1988), Biochem. Biophys. Res. Commun., 154, 404-410 .
[Yang 1996] Yang, X.; Moffat, K. Insights into specificity of cleavage and mechanism of cell entry from the crystal structure of the highly specific Aspergillus ribotoxin, restrictocin (1996), Structure, 4, 837-852 .